Organism: Bos taurus
Type: enzyme
General function: Involved in chemokine activity
Specific function: Chemotactic activity for neutrophils and lymphocytes. Binds to heparin.

Associated metabolites:
Heparin

Protein: Regakine-1 (UniProt P82943, BMDBP01400)